inhibition of huntingtons disease neurodegeneration by histone deacetylase inhibitors
Signed pathway graph from BioCarta. Organism: Homo sapiens.

CBP/CREB/CREB is a complex of CREB1, CREBBP
CBP/CREB/CREB promotes (+) histone acetylation (process)
histone acetylation promotes (+) cell survival (process)
CBP/Mutant Huntingtin is a complex of HD, CREBBP
CBP/Mutant Huntingtin activates or gives rise to (+) CBP/Mutant Huntingtin
HDAC1 promotes (+) histone deacetylation (process)
Na butyrate suppresses (-) histone deacetylation (process)
Suberoylanilide hydroxamic acid suppresses (-) histone deacetylation (process)
TSA suppresses (-) histone deacetylation (process)
histone deacetylation promotes (+) necrosis (process)

Genes (4): CREB1, CREBBP, HDAC1, HTT